Possible Homo sapiens genes, matched automatically to the figure's text: SMAD3, SMAD2, MRTFA, MRTFB, MYOCD, SRF, RHO, ELK1, EGF, KLF4

Caption: Molecular regulation of vascular smooth muscle phenotype. TGFβ induces the formation of pSMAD2/3-SMAD4 complex, which is translocated into the nucleus, where it binds to SMAD-binding elements (SBE), leading to the expression of early contractile SMC genes. The SMAD interaction with myocardin (MYOCD) or MRTFs enforces SMC differentiation and maturation. Rho/ROCK activates the actin polymerization, which release G-actin monomers from MRTFs, enabling MRTFs to translocate into the nucleus. There, they bind to the SRF/CArG, inducing the expression of SMC contractile genes. IGF activates the PI3 K/AKT signaling pathway that phosphorylates the nuclear FOXO4 facilitating the nuclear export of FOXO4 to release the repression on the CArG/SRF/MYOCD complex. Growth factors (e.g., FGF, PDGF, EGF) through the MEK/ERK pathway represses SMC contractile genes by phosphorylation of the ternary complex factor (TCF) Elk-1 and MRTFs, and by increasing KLF4 level. Phospho-Elk-1 abolishes the SRF interaction with MYOCD or induces SRF-dependent transcription of early growth genes. The phosphorylation of MRTFs prevents their translocation into the nucleus. The figure has been created with BioRender.com.
Paper: Role of Vascular Smooth Muscle Cell Phenotype Switching in Arteriogenesis. Jasni Viralippurath Ashraf, et al. Int J Mol Sci. 2021 Oct;22(19):10585. PMC8508942, F2
Pathway figure: Vascular Smooth Muscle Cell Phenotype Switching in Arteriogenesis
